Mechanism diagram
TMEM131‐Mediated Soluble TRAIL Triggered Type II Alveolar Epithelial Cell Senescence in Radiation‐Induced Lung Injury. Linzhi Han, et al. Adv Sci (Weinh). 2026 Jan;13(6). PMC12866828, F9

Mechanism diagram. TMEM131 in AECIIs was upregulated during radiation, which promoted the binding between TRAIL and COPII molecule SEC23A. This interaction subsequently facilitated the transport of TRAIL from endoplasmic reticulum to Golgi, thereby boosting TRAIL secretion. sTRAIL combined with DR5 receptor on AECIIs to activate mTOR pathway, ultimately inhibiting mitophagy flux. Accumulation of impaired mitochondria lead to AECII senescence in the radiated area, and ultimately exacerbated post‐IR lung dysfunction (depicted on the right in irradiated AECIIs)

Candidate Homo sapiens genes, from OCR of the figure and alias matching: MTOR, SEC23A, TMEM131
Candidate Mus musculus genes, from OCR of the figure and alias matching: Mtor, Sec23a, sar, Tmem131
